THF regulon
Lactobacillus casei ATCC 334, RegPrecise 3

Biological process: Folate metabolism
Effector: Tetrahydrofolate
Regulator family: RF01831
Regulog: THF - Lactobacillaceae
Regulator type: RNA regulatory element
Size: 1 genes in 1 operons
Method: comparative genomics reconstruction; positions are relative to the first gene's start codon

Regulated operons:
Operon folT
  Element: TCTAGGAGTAGGAAC... at -132 (score 69.6)
  folT (LSEI_2252): Substrate-specific component FolT of folate ECF transporter
